# ARF7 regulon

Organism: Arabidopsis thaliana
Source: ATRM (Arabidopsis Transcriptional Regulatory Map)

Activated targets (11):
- SHY2 (AT1G04240), AUX/IAA transcriptional regulator family protein: PMID 12114578, 15889151
- ARF19 (AT1G19220), auxin response factor 19: PMID 15960621, 16461383, 15659631
- LBD16 (AT2G42430), lateral organ boundaries-domain 16: PMID 17259263
- LBD18 (AT2G45420), LOB domain-containing protein 18: PMID 19654206
- IAA19 (AT3G15540), indole-3-acetic acid inducible 19: PMID 14729917, 15923351, 12114578, 16632588
- PLT1 (AT3G20840), Integrase-type DNA-binding superfamily protein: PMID 16006581
- AT3G50340, uncharacterized protein: PMID 14756757, 19654206
- LBD29 (AT3G58190), lateral organ boundaries-domain 29: PMID 19654206, 17259263
- IAA1 (AT4G14560), indole-3-acetic acid inducible: PMID 15923351
- WES1 (AT4G27260), Auxin-responsive GH3 family protein: PMID 19654206
- BRU6 (AT4G37390), Auxin-responsive GH3 family protein: PMID 14756757, 19654206

Repressed targets (2):
- IAA14 (AT4G14550), indole-3-acetic acid inducible 14: PMID 16236149
- SHR (AT4G37650), GRAS family transcription factor: PMID 16236149

Regulator gene: AT5G20730, Transcriptional factor B3 family protein / auxin-responsive factor AUX/IAA-like protein
